Organism: Homo sapiens
Source: DisGeNet, disease

Members (3):
- GRIN2A, MFSD2A, TTPA

Category: Rhinolalia